# Sytl3
Organism: Mus musculus
Protein name: Synaptotagmin-like protein 3

Receptors in cell-cell communication lists:
1. Nrxn1 (Neurexin-1): listed by Baccin 2020, Cain 2020, CellTalkDB, OmniPath ligrecextra, Skelly 2018; membrane ligand; curators' verdict: incorrect; PMID 11243866